A KEGG BRITE hierarchy (part 31 of 34)

## 4. Lyase reactions
      R08645 2-(7'-Methylthio)heptylmalic acid  3-(7'-Methylthio)heptylmalic acid
    4.2.1.171
      R11625 cis-3-Hydroxy-L-proline  1-Pyrroline-2-carboxylate + H2O
    4.2.1.172
      R11819 Hydroxyproline  (S)-1-Pyrroline-5-carboxylate + H2O
    4.2.1.173
      R11820 ent-8alpha-Hydroxylabd-13-en-15-yl diphosphate  Geranylgeranyl diphosphate + H2O
    4.2.1.174
      R11821 Peregrinol diphosphate  Geranylgeranyl diphosphate + H2O
    4.2.1.175
      R12487 (R)-Phenyllactyl-CoA  (E)-Cinnamoyl-CoA + H2O
      R12488 (R)-3-(4-Hydroxyphenyl)lactoyl-CoA  p-Coumaroyl-CoA + H2O
      R12489 (R)-3-(Indol-3-yl)lactoyl-CoA  3-(Indol-3-yl)acryloyl-CoA + H2O
    4.2.1.176
      R12761 L-Lyxonate  2-Dehydro-3-deoxy-L-arabinonate + H2O
    4.2.1.177
      R12762 (2S)-2,3-Dihydroxypropane-1-sulfonate  3-Oxopropane-1-sulfonate + H2O
    4.2.1.178
      R12927 Inulobiose  alpha-D-Fructofuranose-beta-D-fructofuranose 2',1:2,3'-dianhydride + H2O
    4.2.1.179
      R03685 Bis-D-fructose 2',1:2,1'-dianhydride + H2O  Inulobiose
      R06161 Bis-D-fructose 2',1:2,1'-dianhydride + H2O  Inulobiose
    4.2.1.180
      R05599 E-Phenylitaconyl-CoA + H2O  (2S)-[(R)-Hydroxy(phenyl)methyl]succinyl-CoA
    4.2.1.181
      R13242 3-Carboxymethyl-3-hydroxy-acyl-[acp]  4-Carboxy-3-alkylbut-2-enoyl-[acyl-carrier protein] + H2O
    4.2.1.182
      R12894 (R)-5-Phosphomevalonate  trans-Anhydromevalonate 5-phosphate + H2O
    4.2.1.183
      R13321 (9Z,11E)-(13S)-13-Hydroperoxyoctadeca-9,11-dienoic acid  (9Z,11E)-12-[(1E)-Hex-1-en-1-yloxy]dodeca-9,11-dienoic acid + H2O
    4.2.1.184
      R13464 D-erythro-3-Hydroxyaspartate  Iminoaspartate + H2O
    4.2.1.185
      R13607 6-Deoxy-6-sulfo-D-galactonate  2-Dehydro-3,6-dideoxy-6-sulfo-D-galactonate + H2O
    4.2.1.186
      R00087 ATP + H2O  AMP + Diphosphate
      R13608 L-Glutamine + AMP  (2S)-5-[(5'-Adenylyl)oxy]-5-imino-2-aminopentanoate + H2O
      R13609 (2S)-5-[(5'-Adenylyl)oxy]-5-imino-2-aminopentanoate  alpha-Amino-gamma-cyanobutanoate + AMP
      R13610 ATP + L-Glutamine  AMP + Diphosphate + alpha-Amino-gamma-cyanobutanoate
    4.2.1.-
      R03045 3-Hydroxypropionyl-CoA  Propenoyl-CoA + H2O
      R03444 (R)-2-Hydroxybutane-1,2,4-tricarboxylate  (Z)-But-1-ene-1,2,4-tricarboxylate + H2O
      R03937 Glutaconyl-1-CoA + H2O  2-Hydroxyglutaryl-CoA
      R04131 2-Oxohept-3-enedioate + H2O  4-Hydroxy-2-oxo-heptanedioate
      R04132 2-Oxohept-3-enedioate + H2O  2,4-Dihydroxyhept-2-enedioate
      R04399 4-Carboxy-4-hydroxy-2-oxoadipate  (1E,3E)-4-Hydroxybuta-1,3-diene-1,2,4-tricarboxylate + H2O
      R04428 (3R)-3-Hydroxybutanoyl-[acyl-carrier protein]  But-2-enoyl-[acyl-carrier protein] + H2O
      R04535 (3R)-3-Hydroxydecanoyl-[acyl-carrier protein]  trans-Dec-2-enoyl-[acp] + H2O
      R04537 (3R)-3-Hydroxyoctanoyl-[acyl-carrier protein]  trans-Oct-2-enoyl-[acp] + H2O
      R04544 (3R)-3-Hydroxypalmitoyl-[acyl-carrier protein]  trans-Hexadec-2-enoyl-[acp] + H2O
      R04568 (3R)-3-Hydroxytetradecanoyl-[acyl-carrier protein]  trans-Tetradec-2-enoyl-[acp] + H2O
      R04895 2-Hydroxyhepta-2,4-dienedioate + H2O  4-Hydroxy-2-oxo-heptanedioate
      R04954 (3R)-3-Hydroxyhexanoyl-[acyl-carrier protein]  trans-Hex-2-enoyl-[acp] + H2O
      R04965 (3R)-3-Hydroxydodecanoyl-[acyl-carrier protein]  trans-Dodec-2-enoyl-[acp] + H2O
      R05078 Parapyruvate  4-Methylene-2-oxoglutarate + H2O
      R05600 Cyclohex-1-ene-1-carbonyl-CoA + H2O  2-Hydroxycyclohexane-1-carbonyl-CoA
      R05601 6-Carboxyhex-2-enoyl-CoA + H2O  3-Hydroxypimeloyl-CoA
      R05602 6-Hydroxycyclohex-1-ene-1-carbonyl-CoA + H2O  2,6-Dihydroxycyclohexane-1-carbonyl-CoA
      R06369 Perillyl-CoA + H2O  2-Hydroxy-4-isopropenylcyclohexane-1-carboxyl-CoA
      R06885 1,2-Bis(4-hydroxyphenyl)-2-propanol  4,4'-Dihydroxy-alpha-methylstilbene + H2O
      R06897 2-Hydroxyhepta-2,4-dienedioate + H2O  2,4-Dihydroxyhept-2-enedioate
      R06906 Naphthyl-2-methylene-succinyl-CoA + H2O  Naphthyl-2-hydroxymethyl-succinyl CoA
      R06913 2-Hydroxy-3-methylbenzalpyruvate + H2O  3-Methylsalicylaldehyde + Pyruvate
      R06923 2-Hydroxy-3-carboxybenzalpyruvate + H2O  3-Formylsalicylic acid + Pyruvate
      R06934 2-Hydroxy-4-hydroxymethylbenzalpyruvate + H2O  4-Hydroxymethylsalicylaldehyde + Pyruvate
      R07764 (3R)-3-Hydroxyoctadecanoyl-[acyl-carrier protein]  (2E)-Octadecenoyl-[acp] + H2O
      R08711 CDP-4-dehydro-3,6-dideoxy-D-glucose + NADPH + H+  CDP-abequose + NADP+
      R08766 (R)-3-(4-Hydroxyphenyl)lactate  4-Coumarate + H2O
      R09187 C-9 Reduced nonaketamide  Nonaketamide monocyclic intermediate + 2 H2O
      R09265 7,9,12-Octaketide intermediate 2  7,9,12-Octaketide intermediate 3 + 2 H2O
      R09266 7,9,12-Decaketide intermediate 2  7,9,12-Decaketide intermediate 3 + 2 H2O
      R09267 7,9,12-Decaketide intermediate 5  7,9,12-Decaketide intermediate 6 + 2 H2O
      R09268 3,5,7,9,11,13,15,17,19-Nonaoxo-eicosanoyl-[acp]  7,12-Decaketide intermediate 1 + H2O
      R09269 3,5,7,9,11,13,15,17,19-Nonaoxo-eicosanoyl-[acp]  9,14-Decaketide intermediate 1 + 2 H2O
      R09308 (S)-Hemiketal  (S)-DNPA + H2O
      R10208 (3R)-3-Hydroxyacyl-[acyl-carrier protein]  trans-2,3-Dehydroacyl-[acyl-carrier protein] + H2O
      R10501 2-Benzylmalic acid  3-Benzylmalic acid
      R11233 5-epi-Valiolone  Valienone + H2O
      R11473 dTDP-4-oxo-alpha-D-xylose  dTDP-4-oxo-2-deoxy-alpha-D-pentos-2-ene + H2O
      R13260 Long-chain (3R)-3-hydroxyacyl-[acyl-carrier protein]  Long-chain trans-2-enoyl-[acyl-carrier protein] + H2O
      R13264 Very-long-chain (3R)-3-hydroxyacyl-[acyl-carrier protein]  Very-long-chain trans-2-enoyl-[acyl-carrier protein] + H2O
      R13268 Ultra-long-chain mono-unsaturated (3R)-3-hydroxyacyl-[acyl-carrier protein]  Ultra-long-chain mono-unsaturated trans-2-enoyl-[acyl-carrier protein] + H2O
      R13272 Ultra-long-chain di-unsaturated (3R)-3-hydroxyacyl-[acyl-carrier protein]  Ultra-long-chain di-unsaturated trans-2-enoyl-[acyl-carrier protein] + H2O
      R13465 3-Oxocholest-4,24-dien-26-oyl-CoA + H2O  24-Hydroxy-3-oxocholest-4-en-26-oyl-CoA
      R13469 3-Oxochol-4,22-dien-24-oyl-CoA + H2O  (22S)-Hydroxy-3-oxochol-4-en-24-oyl-CoA
      R13473 3-Oxo-4,17-pregnadiene-20-carboxyl-CoA + H2O  17-Hydroxy-3-oxo-4-pregnene-20-carboxyl-CoA
      R13477 (2E)-3-[(3aS,4S,5R,7aS)-5-Hydroxy-7a-methyl-1-oxooctahydro-1H-inden-4-yl]prop-2-enoyl-CoA + H2O  3-[(3aS,4S,5R,7aS)-5-Hydroxy-7a-methyl-1-oxooctahydro-1H-inden-4-yl]-3-hydroxypropanoyl-CoA
      R13485 (2E)-7-Carboxy-4-methyl-5-oxohept-2-enoyl-CoA + H2O  7-Carboxy-3-hydroxy-4-methyl-5-oxoheptanoyl-CoA
  4.2.2 Acting on polysaccharides
    4.2.2.1
      R02465 Hyaluronate  n 3-(4-Deoxy-beta-D-gluc-4-enuronosyl)-N-acetyl-D-glucosamine
      R06242 Hyaluronic acid  n Hyaluronan-derived disaccharide
    4.2.2.2
      R08694 Pectate  Oligosaccharide with 4-deoxy-alpha-D-gluc-4-enuronosyl group + Pectate
      R02361 Pectate  4-(4-Deoxy-alpha-D-gluc-4-enuronosyl)-D-galacturonate + Pectate
      R06240 Pectic acid(n+2)  G10113 + Pectic acid(n)
    4.2.2.3
      R03706 (Alginate)n  Oligouronide with 4-deoxy-alpha-L-erythro-hex-4-enopyranuronosyl group
    4.2.2.5
      R10870 Chondroitin 4-sulfate  n 4-Deoxy-beta-D-gluc-4-enuronosyl-(1,3)-N-acetyl-D-galactosamine 4-sulfate
      R10872 Chondroitin 6-sulfate  n 4-Deoxy-beta-D-gluc-4-enuronosyl-(1,3)-N-acetyl-D-galactosamine 6-sulfate
    4.2.2.6
      R04382 4-(4-Deoxy-alpha-D-gluc-4-enuronosyl)-D-galacturonate  2 5-Dehydro-4-deoxy-D-glucuronate
      R06249 G10113  2 5-Dehydro-4-deoxy-D-glucuronate
      R13198 Digalacturonate  4-Deoxy-L-threo-hex-4-enopyranuronate + D-Galacturonate
    4.2.2.9
      R02361 Pectate  4-(4-Deoxy-alpha-D-gluc-4-enuronosyl)-D-galacturonate + Pectate
      R06240 Pectic acid(n+2)  G10113 + Pectic acid(n)
    4.2.2.11
      R03706 (Alginate)n  Oligouronide with 4-deoxy-alpha-L-erythro-hex-4-enopyranuronosyl group
    4.2.2.19
      R10871 Dermatan 4-sulfate  n 4-Deoxy-beta-D-gluc-4-enuronosyl-(1,3)-N-acetyl-D-galactosamine 4-sulfate
    4.2.2.20
      R10870 Chondroitin 4-sulfate  n 4-Deoxy-beta-D-gluc-4-enuronosyl-(1,3)-N-acetyl-D-galactosamine 4-sulfate
      R10871 Dermatan 4-sulfate  n 4-Deoxy-beta-D-gluc-4-enuronosyl-(1,3)-N-acetyl-D-galactosamine 4-sulfate
      R10872 Chondroitin 6-sulfate  n 4-Deoxy-beta-D-gluc-4-enuronosyl-(1,3)-N-acetyl-D-galactosamine 6-sulfate
    4.2.2.21
      R10870 Chondroitin 4-sulfate  n 4-Deoxy-beta-D-gluc-4-enuronosyl-(1,3)-N-acetyl-D-galactosamine 4-sulfate
      R10871 Dermatan 4-sulfate  n 4-Deoxy-beta-D-gluc-4-enuronosyl-(1,3)-N-acetyl-D-galactosamine 4-sulfate
      R10872 Chondroitin 6-sulfate  n 4-Deoxy-beta-D-gluc-4-enuronosyl-(1,3)-N-acetyl-D-galactosamine 6-sulfate
    4.2.2.28
      R13297 alpha-L-Rhamnosyl-(1->4)-D-glucuronate  L-Rhamnose + 4-Deoxy-L-threo-hex-4-enopyranuronate
    4.2.2.29
      R13248 G13347  G13345 + G13346
  4.2.3 Acting on phosphates
    4.2.3.1
      R01466 O-Phospho-L-homoserine + H2O  L-Threonine + Orthophosphate
      R05086 O-Phospho-4-hydroxy-L-threonine + H2O  4-Hydroxy-L-threonine + Orthophosphate
    4.2.3.2
      R00748 Ethanolamine phosphate + H2O  Acetaldehyde + Ammonia + Orthophosphate
    4.2.3.3
      R01016 Glycerone phosphate  Methylglyoxal + Orthophosphate
    4.2.3.4
      R03083 2-Dehydro-3-deoxy-D-arabino-heptonate 7-phosphate  3-Dehydroquinate + Orthophosphate
    4.2.3.5
      R01714 5-O-(1-Carboxyvinyl)-3-phosphoshikimate  Chorismate + Orthophosphate
    4.2.3.6
      R02306 trans,trans-Farnesyl diphosphate  Trichodiene + Diphosphate
    4.2.3.7
      R02305 trans,trans-Farnesyl diphosphate  Pentalenene + Diphosphate
    4.2.3.8
      R02064 Geranylgeranyl diphosphate  Casbene + Diphosphate
    4.2.3.9
      R02307 trans,trans-Farnesyl diphosphate  Aristolochene + Diphosphate
    4.2.3.10
      R02004 Geranyl diphosphate + H2O  (-)-endo-Fenchol + Diphosphate
    4.2.3.11
      R02006 Geranyl diphosphate + H2O  Sabinene hydrate + Diphosphate
    4.2.3.12
      R04286 7,8-Dihydroneopterin 3'-triphosphate  6-Pyruvoyltetrahydropterin + Triphosphate
    4.2.3.13
      R02311 trans,trans-Farnesyl diphosphate  delta-Cadinene + Diphosphate
    4.2.3.15
      R02009 Geranyl diphosphate  Myrcene + Diphosphate
    4.2.3.16
      R02013 Geranyl diphosphate  (S)-Limonene + Diphosphate
    4.2.3.17
      R06305 Geranylgeranyl diphosphate  Taxa-4(5),11(12)-diene + Diphosphate
    4.2.3.18
      R06301 Copalyl diphosphate  (-)-Abietadiene + Diphosphate
    4.2.3.19
      R05092 ent-Copalyl diphosphate  ent-Kaurene + Diphosphate
    4.2.3.20
      R06120 Geranyl diphosphate  (R)-Limonene + Diphosphate
    4.2.3.21
      R06523 trans,trans-Farnesyl diphosphate  Vetispiradiene + Diphosphate
    4.2.3.22
      R07647 trans,trans-Farnesyl diphosphate + H2O  (1E,4S,5E,7R)-Germacra-1(10),5-dien-11-ol + Diphosphate
      R08543 trans,trans-Farnesyl diphosphate + 2 H2O  Geosmin + Diphosphate + Acetone
    4.2.3.23
      R07649 trans,trans-Farnesyl diphosphate  (+)-Germacrene A + Diphosphate
    4.2.3.24
      R07630 trans,trans-Farnesyl diphosphate  Amorpha-4,11-diene + Diphosphate
    4.2.3.25
      R07631 Geranyl diphosphate + H2O  (+)-Linalool + Diphosphate
    4.2.3.26
      R07632 Geranyl diphosphate + H2O  (-)-Linalool + Diphosphate
    4.2.3.27
      R08199 Dimethylallyl diphosphate  Isoprene + Diphosphate
    4.2.3.28
      R09119 ent-Copalyl diphosphate  ent-Cassa-12,15-diene + Diphosphate
    4.2.3.29
      R09120 ent-Copalyl diphosphate  (+)-Sandaracopimaradiene + Diphosphate
    4.2.3.30
      R09121 ent-Copalyl diphosphate  ent-Pimara-8(14),15-diene + Diphosphate
    4.2.3.31
      R09681 ent-Copalyl diphosphate  ent-Pimara-9(11),15-diene + Diphosphate
    4.2.3.32
      R06302 Copalyl diphosphate  Levopimaradiene + Diphosphate
      R06304 Copalyl diphosphate  Palustradiene + Diphosphate
    4.2.3.33
      R09115 9alpha-Copalyl diphosphate  Stemar-13-ene + Diphosphate
    4.2.3.34
      R09116 9alpha-Copalyl diphosphate  Stemod-13(17)-ene + Diphosphate
    4.2.3.35
      R09117 9alpha-Copalyl diphosphate  9beta-Pimara-7,15-diene + Diphosphate
    4.2.3.36
      R09684 Terpentedienyl diphosphate  Terpentetriene + Diphosphate
    4.2.3.37
      R07830 trans,trans-Farnesyl diphosphate  (+)-epi-Isozizaene + Diphosphate
    4.2.3.38
      R08370 trans,trans-Farnesyl diphosphate  (E)-alpha-Bisabolene + Diphosphate
    4.2.3.39
      R09140 trans,trans-Farnesyl diphosphate + H2O  8-epi-Cedrol + Diphosphate
    4.2.3.40
      R09620 trans,trans-Farnesyl diphosphate  gamma-Bisabolene + Diphosphate
    4.2.3.41
      R09685 Geranylgeranyl diphosphate  Elisabethatriene + Diphosphate
    4.2.3.42
      R06313 9alpha-Copalyl diphosphate + H2O  Aphidicolan-16beta-ol + Diphosphate
    4.2.3.43
      R09123 Geranylgeranyl diphosphate  Fusicocca-2,10(14)-diene + Diphosphate
    4.2.3.44
      R09111 Copalyl diphosphate  Isopimara-7,15-diene + Diphosphate
    4.2.3.45
      R09686 Copalyl diphosphate + H2O  Phyllocladan-16alpha-ol + Diphosphate
    4.2.3.46
      R08696 trans,trans-Farnesyl diphosphate  alpha-Farnesene + Diphosphate
    4.2.3.47
      R08695 trans,trans-Farnesyl diphosphate  beta-Farnesene + Diphosphate
    4.2.3.48
      R08374 trans,trans-Farnesyl diphosphate + H2O  Nerolidol + Diphosphate
    4.2.3.49
      R09618 trans,trans-Farnesyl diphosphate + H2O  (3R,6E)-Nerolidol + Diphosphate
    4.2.3.50
      R09608 2-cis,6-cis-Farnesyl diphosphate  (+)-alpha-Santalene + Diphosphate
    4.2.3.51
      R09687 Neryl diphosphate  beta-Phellandrene + Diphosphate
    4.2.3.53
      R09609 2-cis,6-cis-Farnesyl diphosphate  (+)-endo-beta-Bergamotene + Diphosphate
    4.2.3.54
      R09607 2-cis,6-cis-Farnesyl diphosphate  (-)-endo-alpha-Bergamotene + Diphosphate
    4.2.3.55
      R09623 trans,trans-Farnesyl diphosphate  (S)-beta-Bisabolene + Diphosphate
    4.2.3.56
      R08540 trans,trans-Farnesyl diphosphate  gamma-Humulene + Diphosphate
    4.2.3.57
      R08541 trans,trans-Farnesyl diphosphate  beta-Caryophyllene + Diphosphate
    4.2.3.58
      R08542 trans,trans-Farnesyl diphosphate  Longifolene + Diphosphate
    4.2.3.59
      R09619 trans,trans-Farnesyl diphosphate  (E)-gamma-Bisabolene + Diphosphate
    4.2.3.60
      R09624 trans,trans-Farnesyl diphosphate  Germacrene C + Diphosphate
    4.2.3.61
      R09574 trans,trans-Farnesyl diphosphate  5-Epiaristolochene + Diphosphate
    4.2.3.62
      R09610 2-cis,6-trans-Farnesyl diphosphate  (-)-gamma-Cadinene + Diphosphate
    4.2.3.63
      R09615 trans,trans-Farnesyl diphosphate  (+)-Cubenene + Diphosphate
    4.2.3.64
      R09617 trans,trans-Farnesyl diphosphate + H2O  (+)-Epicubenol + Diphosphate
    4.2.3.65
      R09525 trans,trans-Farnesyl diphosphate  Zingiberene + Diphosphate
    4.2.3.66
      R08546 trans,trans-Farnesyl diphosphate  beta-Selinene + Diphosphate
    4.2.3.67
      R09626 trans,trans-Farnesyl diphosphate  cis-Muurola-3,5-diene + Diphosphate
      R09627 trans,trans-Farnesyl diphosphate  cis-Muurola-4(14),5-diene + Diphosphate
    4.2.3.68
      R09526 trans,trans-Farnesyl diphosphate + H2O  beta-Eudesmol + Diphosphate
    4.2.3.69
      R09614 trans,trans-Farnesyl diphosphate  (+)-alpha-Barbatene + Diphosphate
    4.2.3.70
      R09629 trans,trans-Farnesyl diphosphate + H2O  Patchoulol + Diphosphate
    4.2.3.71
      R08545 trans,trans-Farnesyl diphosphate  Germacrene B + Diphosphate
    4.2.3.72
      R09606 trans,trans-Farnesyl diphosphate  (-)-alpha-Gurjunene + Diphosphate
    4.2.3.73
      R08691 trans,trans-Farnesyl diphosphate  (+)-Valencene + Diphosphate
    4.2.3.74
      R09630 trans,trans-Farnesyl diphosphate + H2O  Presilphiperfolan-8beta-ol + Diphosphate
    4.2.3.75
      R07648 trans,trans-Farnesyl diphosphate  (-)-Germacrene D + Diphosphate
    4.2.3.76
      R09616 trans,trans-Farnesyl diphosphate  (+)-delta-Selinene + Diphosphate
    4.2.3.77
      R09558 trans,trans-Farnesyl diphosphate  (+)-Germacrene D + Diphosphate
    4.2.3.78
      R10598 trans,trans-Farnesyl diphosphate  (+)-beta-Chamigrene + Diphosphate
    4.2.3.79
      R10599 trans,trans-Farnesyl diphosphate  (+)-Thujopsene + Diphosphate
    4.2.3.80
      R10726 trans,trans-Farnesyl diphosphate  alpha-Longipinene + Diphosphate
    4.2.3.81
      R10732 trans,trans-Farnesyl diphosphate  (-)-exo-alpha-Bergamotene + Diphosphate
    4.2.3.82
      R10733 trans,trans-Farnesyl diphosphate  (+)-alpha-Santalene + Diphosphate
    4.2.3.83
      R10734 trans,trans-Farnesyl diphosphate  beta-Santalene + Diphosphate
    4.2.3.84
      R09789 trans,trans-Farnesyl diphosphate + H2O  10-epi-gamma-Eudesmol + Diphosphate
    4.2.3.85
      R09788 trans,trans-Farnesyl diphosphate + H2O  alpha-Eudesmol + Diphosphate
    4.2.3.86
      R09886 trans,trans-Farnesyl diphosphate  7-epi-alpha-Selinene + Diphosphate
    4.2.3.87
      R09887 trans,trans-Farnesyl diphosphate  alpha-Guaiene + Diphosphate
    4.2.3.88
      R09888 trans,trans-Farnesyl diphosphate  Viridiflorene + Diphosphate
    4.2.3.89
      R09889 trans,trans-Farnesyl diphosphate  (+)-beta-Caryophyllene + Diphosphate
    4.2.3.90
      R09890 trans,trans-Farnesyl diphosphate  5-epi-alpha-Selinene + Diphosphate
    4.2.3.91
      R09891 trans,trans-Farnesyl diphosphate + H2O  Cubebol + Diphosphate
    4.2.3.92
      R09892 trans,trans-Farnesyl diphosphate  (+)-gamma-Cadinene + Diphosphate
    4.2.3.93
      R09893 trans,trans-Farnesyl diphosphate  delta-Guaiene + Diphosphate
    4.2.3.94
      R09894 trans,trans-Farnesyl diphosphate  gamma-Curcumene + Diphosphate
    4.2.3.95
      R09895 trans,trans-Farnesyl diphosphate  (-)-alpha-Cuprenene + Diphosphate
    4.2.3.96
      R09896 trans,trans-Farnesyl diphosphate + H2O  Avermitilol + Diphosphate
    4.2.3.97
      R09897 trans,trans-Farnesyl diphosphate  (-)-delta-Cadinene + Diphosphate
    4.2.3.98
      R09898 trans,trans-Farnesyl diphosphate + H2O  (+)-T-Muurolol + Diphosphate
    4.2.3.99
      R09899 9alpha-Copalyl diphosphate  (12E)-9alpha-Labda-8(17),12,14-triene + Diphosphate
    4.2.3.100
      R09900 trans,trans-Farnesyl diphosphate  Bicyclogermacrene + Diphosphate
    4.2.3.101
      R09901 trans,trans-Farnesyl diphosphate  7-epi-Sesquithujene + Diphosphate
    4.2.3.102
      R09902 trans,trans-Farnesyl diphosphate  Sesquithujene + Diphosphate
    4.2.3.103
      R09903 ent-Copalyl diphosphate  ent-Isokaurene + Diphosphate
    4.2.3.104
      R08373 trans,trans-Farnesyl diphosphate  Humulene + Diphosphate
    4.2.3.105
      R09961 Geranyl diphosphate  Tricyclene + Diphosphate
    4.2.3.106
      R09962 Geranyl diphosphate  (E)-beta-Ocimene + Diphosphate
    4.2.3.107
      R09963 Geranyl diphosphate  (+)-3-Carene + Diphosphate
    4.2.3.108
      R09964 Geranyl diphosphate + H2O  1,8-Cineole + Diphosphate
      R06421 Geranyl diphosphate + H2O  (-)-alpha-Terpineol + Diphosphate
      R06422 (-)-alpha-Terpineol  1,8-Cineole
    4.2.3.109
      R09965 Geranyl diphosphate  (-)-Sabinene + Diphosphate
    4.2.3.110
      R09966 Geranyl diphosphate  (+)-Sabinene + Diphosphate
    4.2.3.111
      R06421 Geranyl diphosphate + H2O  (-)-alpha-Terpineol + Diphosphate
    4.2.3.112
      R09968 Geranyl diphosphate + H2O  (R)-(+)-alpha-Terpineol + Diphosphate
    4.2.3.113
      R02010 Geranyl diphosphate  Terpinolene + Diphosphate
    4.2.3.114
      R09969 Geranyl diphosphate  gamma-Terpinene + Diphosphate
    4.2.3.115
      R09970 Geranyl diphosphate  alpha-Terpinene + Diphosphate
    4.2.3.116
      R09971 Geranyl diphosphate  (+)-Camphene + Diphosphate
    4.2.3.117
      R09972 Geranyl diphosphate  (-)-Camphene + Diphosphate
    4.2.3.118
      R09973 (E)-2-Methylgeranyl diphosphate + H2O  2-Methylisoborneol + Diphosphate
    4.2.3.119
      R05765 Geranyl diphosphate  (-)-alpha-Pinene + Diphosphate
    4.2.3.120
      R05766 Geranyl diphosphate  (-)-beta-Pinene + Diphosphate
    4.2.3.121
      R09974 Geranyl diphosphate  (+)-alpha-Pinene + Diphosphate
    4.2.3.122
      R09975 Geranyl diphosphate  (+)-beta-Pinene + Diphosphate
    4.2.3.123
      R09976 trans,trans-Farnesyl diphosphate  beta-Sesquiphellandrene + Diphosphate
    4.2.3.124
      R08617 D-Glucose 6-phosphate  2-Deoxy-scyllo-inosose + Orthophosphate
    4.2.3.125
      R10004 trans,trans-Farnesyl diphosphate  alpha-Muurolene + Diphosphate
    4.2.3.126
      R10005 trans,trans-Farnesyl diphosphate  gamma-Muurolene + Diphosphate
    4.2.3.127
      R10006 trans,trans-Farnesyl diphosphate  beta-Copaene + Diphosphate
    4.2.3.128
      R10007 trans,trans-Farnesyl diphosphate  beta-Cubebene + Diphosphate
    4.2.3.129
      R10008 trans,trans-Farnesyl diphosphate  (+)-Sativene + Diphosphate
    4.2.3.130
      R10009 all-trans-Heptaprenyl diphosphate  Tetraprenyl-beta-curcumene + Diphosphate
    4.2.3.131
      R10585 Copalyl diphosphate  Miltiradiene + Diphosphate
    4.2.3.132
      R06303 Copalyl diphosphate  Neoabietadiene + Diphosphate
    4.2.3.133
      R10584 trans,trans-Farnesyl diphosphate  alpha-Copaene + Diphosphate
    4.2.3.134
      R10270 5-Phosphooxy-L-lysine + H2O  L-2-Aminoadipate 6-semialdehyde + Ammonia + Orthophosphate
    4.2.3.135
      R10271 trans,trans-Farnesyl diphosphate  Delta6-Protoilludene + Diphosphate
    4.2.3.136
      R10272 trans,trans-Farnesyl diphosphate  (-)-alpha-Isocomene + Diphosphate
    4.2.3.137
      R10273 trans,trans-Farnesyl diphosphate  (E)-2-epi-beta-Caryophyllene + Diphosphate
    4.2.3.138
      R10274 trans,trans-Farnesyl diphosphate + H2O  (+)-epi-alpha-Bisabolol + Diphosphate
    4.2.3.139
      R10275 trans,trans-Farnesyl diphosphate  Valerena-4,7(11)-diene + Diphosphate
    4.2.3.140
      R10276 Copal-8-ol diphosphate  cis-Abienol + Diphosphate
    4.2.3.141
      R10241 Copal-8-ol diphosphate + H2O  Sclareol + Diphosphate
    4.2.3.142
      R10284 2-cis,6-cis-Farnesyl diphosphate  7-Epizingiberene + Diphosphate
    4.2.3.143
      R10493 trans,trans-Farnesyl diphosphate + H2O  Kunzeaol + Diphosphate
    4.2.3.144
      R10533 Geranylgeranyl diphosphate + H2O  (E,E)-Geranyllinalool + Diphosphate
    4.2.3.145
      R10762 all-trans-Pentaprenyl diphosphate + H2O  Ophiobolin F + Diphosphate
    4.2.3.146
      R10763 Geranylgeranyl diphosphate + H2O  Cyclooctat-9-en-7-ol + Diphosphate
    4.2.3.147
      R06299 Copalyl diphosphate  Pimaradiene + Diphosphate
    4.2.3.148
      R10896 Geranylgeranyl diphosphate  Cembrene C + Diphosphate
    4.2.3.149
      R10897 Geranylgeranyl diphosphate + H2O  (R)-Nephthenol + Diphosphate
    4.2.3.150
      R10898 Geranylgeranyl diphosphate  Neocembrene + Diphosphate
    4.2.3.151
      R10899 Geranylgeranyl diphosphate + H2O  (1S,4E,8E,12E)-2,2,5,9,13-Pentamethylcyclopentadeca-4,8,12-trien-1-ol + Diphosphate
    4.2.3.152
      R10937 alpha-D-Sedoheptulopyranose 7-phosphate  2-epi-5-epi-Valiolone + Orthophosphate
    4.2.3.153
      R10935 (5-Formylfuran-3-yl)methyl phosphate + Orthophosphate + 2 H2O  2 D-Glyceraldehyde 3-phosphate
    4.2.3.154
      R11326 Sedoheptulose 7-phosphate  Demethyl-4-deoxygadusol + Orthophosphate + H2O
    4.2.3.155
      R11327 Sedoheptulose 7-phosphate  2-epi-Valiolone + Orthophosphate
    4.2.3.156
      R11410 Presqualene diphosphate + H2O  Hydroxysqualene + Diphosphate
    4.2.3.157
      R11822 trans,trans-Farnesyl diphosphate + H2O  (+)-Isoafricanol + Diphosphate
    4.2.3.158
      R11823 Geranylgeranyl diphosphate  (-)-Spiroviolene + Diphosphate
    4.2.3.159
      R11824 Geranylgeranyl diphosphate  Tsukubadiene + Diphosphate
    4.2.3.160
      R11825 trans,trans-Farnesyl diphosphate  (2S,3R,6S,9S)-(-)-Protoillud-7-ene + Diphosphate
    4.2.3.161
      R11826 trans,trans-Farnesyl diphosphate  (3S)-(+)-Asterisca-2(9),6-diene + Diphosphate
    4.2.3.162
      R11827 trans,trans-Farnesyl diphosphate  (-)-alpha-Amorphene + Diphosphate
    4.2.3.163
      R11828 trans,trans-Farnesyl diphosphate + H2O  (+)-Corvol ether B + Diphosphate
    4.2.3.164
      R11829 trans,trans-Farnesyl diphosphate  (+)-Eremophilene + Diphosphate
    4.2.3.165
      R11830 trans,trans-Farnesyl diphosphate  (1R,4R,5S)-(-)-Guaia-6,10(14)-diene + Diphosphate
    4.2.3.166
      R11831 trans,trans-Farnesyl diphosphate + H2O  (+)-(1E,4E,6S,7R)-Germacra-1(10),4-dien-6-ol + Diphosphate
    4.2.3.167
      R11832 Geranylgeranyl diphosphate + H2O  (3E,7E)-Dolabella-3,7-dien-18-ol + Diphosphate
    4.2.3.168
      R11833 Geranylgeranyl diphosphate  (3E,7E)-Dolathalia-3,7,11-triene + Diphosphate
    4.2.3.169
      R11834 trans,trans-Farnesyl diphosphate + H2O  7-epi-alpha-Eudesmol + Diphosphate
    4.2.3.170
      R11835 trans,trans-Farnesyl diphosphate + H2O  4-epi-Cubebol + Diphosphate
    4.2.3.171
      R11836 trans,trans-Farnesyl diphosphate + H2O  (+)-Corvol ether A + Diphosphate
    4.2.3.172
      R11837 trans,trans-Farnesyl diphosphate + H2O  10-epi-Juneol + Diphosphate
    4.2.3.173
      R11838 trans,trans-Farnesyl diphosphate + H2O  tau-Cadinol + Diphosphate
    4.2.3.174
      R11839 trans,trans-Farnesyl diphosphate + H2O  (2E,6E)-Hedycaryol + Diphosphate
    4.2.3.175
      R11840 trans,trans-Farnesyl diphosphate + H2O  10-epi-Cubebol + Diphosphate
    4.2.3.176
      R11841 all-trans-Pentaprenyl diphosphate + H2O  Sesterfisherol + Diphosphate
    4.2.3.177
      R11842 Geranyl diphosphate  beta-Thujene + Diphosphate
    4.2.3.178
      R11843 all-trans-Pentaprenyl diphosphate  Stellata-2,6,19-triene + Diphosphate
    4.2.3.179
      R11844 trans,trans-Farnesyl diphosphate  Guaia-4,6-diene + Diphosphate
    4.2.3.180
      R11845 Geranylgeranyl diphosphate  Pseudolaratriene + Diphosphate
    4.2.3.181
      R11846 trans,trans-Farnesyl diphosphate  Selina-4(15),7(11)-diene + Diphosphate
    4.2.3.182
      R11847 trans,trans-Farnesyl diphosphate + H2O  (+)-(2S,3R,9R)-Pristinol + Diphosphate
    4.2.3.183
      R11848 Copalyl diphosphate + H2O  Nezukol + Diphosphate
    4.2.3.184
      R11849 trans,trans-Farnesyl diphosphate + H2O  5-Hydroxy-alpha-gurjunene + Diphosphate
    4.2.3.185
      R11850 ent-Copalyl diphosphate  ent-Atiserene + Diphosphate
    4.2.3.186
      R11851 ent-8alpha-Hydroxylabd-13-en-15-yl diphosphate  ent-13-epi-Manoyl oxide + Diphosphate
    4.2.3.187
      R11852 trans,trans-Farnesyl diphosphate + H2O  (2Z,6E)-Hedycaryol + Diphosphate
    4.2.3.188
      R11853 all-trans-Pentaprenyl diphosphate  beta-Geranylfarnesene + Diphosphate
      R11854 all-trans-Hexaprenyl diphosphate  beta-Hexaprene + Diphosphate
      R11855 all-trans-Heptaprenyl diphosphate  beta-Heptaprene + Diphosphate
    4.2.3.189
      R11856 Peregrinol diphosphate  (13R)-9,13-Epoxylabd-14-ene + Diphosphate
    4.2.3.190
      R11857 Copal-8-ol diphosphate  Manoyl oxide + Diphosphate
    4.2.3.191
      R11858 Geranylgeranyl diphosphate  Cycloaraneosene + Diphosphate
    4.2.3.192
      R11859 (13E)-Labda-7,13-dien-15-yl diphosphate  Labda-7,13(16),14-triene + Diphosphate
    4.2.3.193
      R11860 Copalyl diphosphate  (12E)-Labda-8(17),12,14-triene + Diphosphate
    4.2.3.194
      R09628 trans,trans-Farnesyl diphosphate + H2O  (-)-Drimenol + Diphosphate
    4.2.3.195
      R11920 Geranylgeranyl diphosphate  Rhizathalene A + Diphosphate
    4.2.3.196
      R12258 ent-Copalyl diphosphate  Dolabradiene + Diphosphate
    4.2.3.197
      R12259 trans,trans-Farnesyl diphosphate + 2 H2O  7-epi-ent-Eudesmane-5,11-diol + Diphosphate
    4.2.3.198
      R12260 trans,trans-Farnesyl diphosphate  alpha-Selinene + Diphosphate
    4.2.3.199
      R12261 trans,trans-Farnesyl diphosphate  (-)-5-Epieremophilene + Diphosphate
    4.2.3.200
      R12269 Geranylgeranyl diphosphate  beta-Pinacene + Diphosphate
    4.2.3.201
      R12363 Geranylgeranyl diphosphate  Hydropyrene + Diphosphate
    4.2.3.202
      R12364 Geranylgeranyl diphosphate + H2O  Hydropyrenol + Diphosphate
    4.2.3.203
      R12365 Geranylgeranyl diphosphate  Isoelisabethatriene + Diphosphate
    4.2.3.204
      R12456 trans,trans-Farnesyl diphosphate + H2O  Valerianol + Diphosphate
    4.2.3.205
      R12490 Pre-sodorifen diphosphate  Sodorifen + Diphosphate
    4.2.3.206
      R13099 Geranylgeranyl diphosphate  (-)-Cyatha-3,12-diene + Diphosphate
    4.2.3.207
      R13100 Geranylgeranyl diphosphate + H2O  Neoverrucosan-5beta-ol + Diphosphate
    4.2.3.208
      R13101 Geranylgeranyl diphosphate + H2O  Verrucosan-2beta-ol + Diphosphate
    4.2.3.209
      R13102 Geranylgeranyl diphosphate  (R)-Axinyssene + Diphosphate
    4.2.3.210
      R13103 Geranylgeranyl diphosphate  Lydicene + Diphosphate
    4.2.3.211
      R13104 trans,trans-Farnesyl diphosphate  (+)-exo-beta-Bergamotene + Diphosphate
    4.2.3.212
      R13226 trans,trans-Farnesyl diphosphate + H2O  (+)-delta-Cadinol + Diphosphate
    4.2.3.213
      R13228 all-trans-Hexaprenyl diphosphate + H2O  Colleterpenol + Diphosphate
    4.2.3.214
      R13229 Geranylgeranyl diphosphate  (5R,12R,14S)-Dolasta-1(15),8-diene + Diphosphate
    4.2.3.215
      R13230 Geranylgeranyl diphosphate  delta-Araneosene + Diphosphate
    4.2.3.216
      R13231 all-trans-Pentaprenyl diphosphate  Somaliensene A + Diphosphate
    4.2.3.217
      R13232 all-trans-Pentaprenyl diphosphate  (-)-Somaliensene B + Diphosphate
    4.2.3.218
      R13234 Geranylgeranyl diphosphate  Variediene + Diphosphate
    4.2.3.219
      R13235 all-trans-Pentaprenyl diphosphate  (2E)-alpha-Cericerene + Diphosphate
    4.2.3.220
      R13292 all-trans-Hexaprenyl diphosphate  Talaropentaene + Diphosphate
    4.2.3.221
      R13293 all-trans-Hexaprenyl diphosphate  Macrophomene + Diphosphate
    4.2.3.222
      R13294 Geranylgeranyl diphosphate  Phomopsene + Diphosphate
    4.2.3.223
      R13295 Geranylgeranyl diphosphate  Bonnadiene + Diphosphate
    4.2.3.224
      R13296 Geranylgeranyl diphosphate  Allokutznerene + Diphosphate
    4.2.3.225
      R13300 Geranylgeranyl diphosphate  Cattleyene + Diphosphate
    4.2.3.226
      R13310 2-cis,6-trans-Farnesyl diphosphate  (+)-2-epi-Prezizaene + Diphosphate
    4.2.3.227
      R13311 2-cis,6-trans-Farnesyl diphosphate  (-)-alpha-Cedrene + Diphosphate
    4.2.3.228
      R13312 Geranyl diphosphate  (Z)-beta-Ocimene + Diphosphate
    4.2.3.229
      R13313 ent-Copalyl diphosphate  ent-Beyerene + Diphosphate
    4.2.3.230
      R13490 D-Mannose 6-phosphate  2-Deoxy-4-epi-scyllo-inosose + Orthophosphate
    4.2.3.-
      R02011 Geranyl diphosphate  Camphene + Diphosphate
  4.2.99 Other carbon-oxygen lyases
    4.2.99.12
      R01336 Carboxymethyloxysuccinate  Fumarate + Glycolate
    4.2.99.20
      R08166 2-Succinyl-5-enolpyruvyl-6-hydroxy-3-cyclohexene-1-carboxylate  (1R,6R)-6-Hydroxy-2-succinylcyclohexa-2,4-diene-1-carboxylate + Pyruvate
    4.2.99.21
      R06602 Isochorismate  Salicylate + Pyruvate
    4.2.99.22
      R10494 6-Tuliposide A  Tulipalin A + D-Glucose
    4.2.99.23
      R11215 6-Tuliposide B  Tulipalin B + D-Glucose
    4.2.99.24
      R04769 7-O-Acetylsalutaridinol  Thebaine + Acetate
    4.2.99.25
      R13196 4-Deoxy-L-threo-hex-4-enopyranuronate  5-Dehydro-4-deoxy-D-glucuronate
      R13197 4-Deoxy-L-erythro-hex-4-enopyranuronate  (4S,5S)-4,5-Dihydroxy-2,6-dioxohexanoate
4.3 Carbon-nitrogen lyases
  4.3.1 Ammonia-lyases
    4.3.1.1
      R00490 L-Aspartate  Fumarate + Ammonia
    4.3.1.2
      R03696 L-threo-3-Methylaspartate  Mesaconate + Ammonia
    4.3.1.3
      R01168 L-Histidine  Urocanate + Ammonia
      R06132 alpha-Amino acid  2,3-Ene acid + Ammonia
    4.3.1.4
      R02302 5-Formiminotetrahydrofolate + H+  5,10-Methenyltetrahydrofolate + Ammonia
    4.3.1.6
      R03046 beta-Alanyl-CoA  Propenoyl-CoA + Ammonia
      R06132 alpha-Amino acid  2,3-Ene acid + Ammonia
    4.3.1.7
      R00749 Ethanolamine  Acetaldehyde + Ammonia
      R06132 alpha-Amino acid  2,3-Ene acid + Ammonia
    4.3.1.9
      R01544 2-Amino-2-deoxy-D-gluconate  2-Dehydro-3-deoxy-D-gluconate + Ammonia
      R10773 2-Amino-2-deoxy-D-gluconate  (2Z,4S,5R)-2-Amino-4,5,6-trihydroxyhex-2-enoate + H2O
      R10774 (2Z,4S,5R)-2-Amino-4,5,6-trihydroxyhex-2-enoate  (4S,5R)-4,5,6-Trihydroxy-2-iminohexanoate
      R10775 (4S,5R)-4,5,6-Trihydroxy-2-iminohexanoate + H2O  2-Dehydro-3-deoxy-D-gluconate + Ammonia
      R06132 alpha-Amino acid  2,3-Ene acid + Ammonia
    4.3.1.10
      R00532 L-Serine O-sulfate + H2O  Pyruvate + Ammonia + Sulfate
      R06132 alpha-Amino acid  2,3-Ene acid + Ammonia
    4.3.1.12
      R00671 L-Ornithine  L-Proline + Ammonia
    4.3.1.13
      R00213 O-Carbamoyl-L-serine + H2O  Pyruvate + 2 Ammonia + CO2
    4.3.1.14
      R03030 L-3-Aminobutyryl-CoA  Crotonoyl-CoA + Ammonia
    4.3.1.15
      R00195 2,3-Diaminopropanoate + H2O  Pyruvate + 2 Ammonia
      R00223 Serine  Pyruvate + Ammonia
    4.3.1.16
      R05758 threo-3-Hydroxy-L-aspartate  Oxaloacetate + Ammonia
    4.3.1.17
      R00220 L-Serine  Pyruvate + Ammonia
      R00590 L-Serine  Dehydroalanine + H2O
      R11099 2-Iminopropanoate + H2O  Pyruvate + Ammonia
      R11100 Dehydroalanine  2-Iminopropanoate
      R06131 alpha-Amino acid  2-Oxo acid + Ammonia
    4.3.1.18
      R00221 D-Serine  Pyruvate + Ammonia
      R06131 alpha-Amino acid  2-Oxo acid + Ammonia
    4.3.1.19
      R00996 L-Threonine  2-Oxobutanoate + Ammonia
      R11098 2-Iminobutanoate + H2O  2-Oxobutanoate + Ammonia
      R11101 2-Aminobut-2-enoate  2-Iminobutanoate
      R00220 L-Serine  Pyruvate + Ammonia
      R06131 alpha-Amino acid  2-Oxo acid + Ammonia
    4.3.1.20
      R00347 erythro-3-Hydroxy-Ls-aspartate  Oxaloacetate + Ammonia
      R06131 alpha-Amino acid  2-Oxo acid + Ammonia
    4.3.1.22
      R08846 3,4-Dihydroxy-L-phenylalanine + NADH + H+  3,4-Dihydroxyphenylpropanoate + NAD+ + Ammonia
    4.3.1.23
      R00737 L-Tyrosine  4-Coumarate + Ammonia
      R06132 alpha-Amino acid  2,3-Ene acid + Ammonia
    4.3.1.24
      R00697 L-Phenylalanine  trans-Cinnamate + Ammonia
      R06132 alpha-Amino acid  2,3-Ene acid + Ammonia
    4.3.1.25
      R00697 L-Phenylalanine  trans-Cinnamate + Ammonia
      R00737 L-Tyrosine  4-Coumarate + Ammonia
      R06132 alpha-Amino acid  2,3-Ene acid + Ammonia
    4.3.1.27
      R09683 threo-3-Hydroxy-D-aspartate  Oxaloacetate + Ammonia
    4.3.1.28
      R10277 L-Lysine  L-Pipecolate + Ammonia
    4.3.1.29
      R10408 D-Glucosaminate-6-phosphate  2-Dehydro-3-deoxy-6-phospho-D-gluconate + Ammonia
    4.3.1.30
      R08583 dTDP-4-amino-4,6-dideoxy-D-glucose + S-Adenosyl-L-methionine + Reduced acceptor  dTDP-3-oxo-4,6-dideoxy-D-glucose + Ammonia + L-Methionine + 5'-Deoxyadenosine + Acceptor
    4.3.1.31
      R11328 L-Tryptophan  3-Indoleacrylate + Ammonia
    4.3.1.32
      R12162 5-Amino-5-(4-hydroxybenzyl)-6-(D-ribitylimino)-5,6-dihydrouracil + S-Adenosyl-L-methionine  7,8-Didemethyl-8-hydroxy-5-deazariboflavin + Ammonia + L-Methionine + 5'-Deoxyadenosine
    4.3.1.33
      R13193 (1R)-(2-Amino-1-hydroxyethyl)phosphonate  (E)-2-Aminoethenylphosphonate + H2O
      R13194 (E)-2-Aminoethenylphosphonate + H2O  Phosphonoacetaldehyde + Ammonia
      R13195 (1R)-(2-Amino-1-hydroxyethyl)phosphonate  Phosphonoacetaldehyde + Ammonia
  4.3.2 Amidine-lyases
    4.3.2.1
      R01086 N-(L-Arginino)succinate  Fumarate + L-Arginine
    4.3.2.2
      R01083 N6-(1,2-Dicarboxyethyl)-AMP  Fumarate + AMP
      R04559 1-(5'-Phosphoribosyl)-5-amino-4-(N-succinocarboxamide)-imidazole  Fumarate + 1-(5'-Phosphoribosyl)-5-amino-4-imidazolecarboxamide
      R12851 N6-Succino-2-amino-2'-deoxyadenylate  dZMP + Fumarate
    4.3.2.3
      R00776 (S)-Ureidoglycolate  Glyoxylate + Urea
    4.3.2.4
      R02960 DNA 4,6-diamino-5-formamidopyrimidine  DNA adenine + H2O
      R08403 DNA 2,6-diamino-5-formamido-3,4-dihydro-4-oxopyrimidine  DNA containing guanine + H2O
    4.3.2.5
      R03874 [Peptide]-(2S)-2-hydroxyglycine  [Peptide]-amide + Glyoxylate
    4.3.2.6
      R08910 gamma-L-Glutamyl-butirosin B  Butirosin B + 5-Oxoproline
    4.3.2.7
      R11861 Glutathione  Cys-Gly + 5-Oxoproline
    4.3.2.8

Name of this hierarchy: Enzymatic Reactions
KEGG BRITE hierarchy br08201
